SBML model, repository biomodels-net/path2models: Colorectal cancer

Organism: Homo sapiens
Annotated as: KEGG hsa05210

Model of “Colorectal cancer” in “Homo sapiens (human)”
Colorectal cancer (CRC) is the second largest cause of cancer-related deaths in Western countries. CRC arises from the colorectal epithelium as a result of the accumulation of genetic alterations in defined oncogenes and tumour suppressor genes (TSG). Two major mechanisms of genomic instability have been identified in sporadic CRC progression. The first, known as chromosomal instability (CIN), results from a series of genetic changes that involve the activation of oncogenes such as K-ras and inactivation of TSG such as p53, DCC/Smad4, and APC. The second, known as microsatellite instability (MSI), results from inactivation of the DNA mismatch repair genes MLH1 and/or MSH2 by hypermethylation of their promoter, and secondary mutation of genes with coding microsatellites, such as transforming growth factor receptor II (TGF-RII) and BAX. Hereditary syndromes have germline mutations in specific genes (mutation in the tumour suppressor gene APC on chromosome 5q in FAP, mutated DNA mismatch repair genes in HNPCC).
Original Entry
KGML comment: “Creation date: Mar 24, 2010 10:47:31 +0900 (GMT+09:00)”
KGML version was: 0.71

Compartments: Colorectal cancer (size 1)

Species
- DCC: symbol qual_DCC; KEGG hsa:1630; GeneID 1630; OMIM:120470; Ensembl ENSG00000187323; UniProt P43146 DCC; UniProt Q49AK4; hgnc HGNC:2701. Original Kegg Entry Description for “DCC, CRC18, CRCR1, IGDCC1”: deleted in colorectal carcinoma
- CASP3: symbol qual_CASP3; KEGG hsa:836; GeneID 836; OMIM:600636; Ensembl ENSG00000164305; UniProt P42574 CASP3; hgnc HGNC:1504; EC 3.4.22.56. Original Kegg Entry Description for “CASP3, CPP32, CPP32B, SCA-1”: caspase 3, apoptosis-related cysteine peptidase
- TGFB: symbol qual_TGFB; KEGG hsa:7040; KEGG hsa:7042; KEGG hsa:7043; GeneID 7040; GeneID 7042; GeneID 7043; OMIM:190180; OMIM:190220. Original Kegg Entry Description for “TGFB1, CED, DPD1, LAP, TGFB, TGFbeta”: transforming growth factor, beta 1 Description for “TGFB2, MGC116892, TGF-beta2”: transforming growth factor, beta 2 Description for “TGFB3, ARVD, FLJ16571, TGF-beta3”: transforming growth factor, beta 3
- PIK3: symbol qual_PIK3; KEGG hsa:23533; KEGG hsa:5290; KEGG hsa:5291; KEGG hsa:5293; KEGG hsa:5294; KEGG hsa:5295; KEGG hsa:5296; KEGG hsa:8503. Original Kegg Entry Description for “PIK3R5, F730038I15Rik, FLJ26116, FOAP-2, P101-PI3K, p101”: phosphoinositide-3-kinase, regulatory subunit 5 Description for “PIK3CA, MGC142161, MGC142163, PI3K, p110-alpha”: phosphoinositide-3-kinase, catalytic, alpha polypeptide Description for “PIK3CB, DKFZp779K1237, MGC133043, P110BETA, PI3K, PI3KBETA, PIK3C1”: phosphoinositide-3-kinase, catalytic, beta polypeptide (EC:2.7.1.153) Description for “PIK3CD, P110DELTA, PI3K, p110D”: phosphoinositide-3-kinase, catalytic, delta polypeptide (EC:2.7.1.153) Description for “PIK3CG, PI3CG, PI3K, PI3Kgamma, PIK3”: p
- CASP9: symbol qual_CASP9; KEGG hsa:842; GeneID 842; OMIM:602234; Ensembl ENSG00000132906; UniProt P55211 CASP9; UniProt Q59GG2; UniProt B4E1A3 CASP9; hgnc HGNC:1511. Original Kegg Entry Description for “CASP9, APAF-3, APAF3, CASPASE-9c, ICE-LAP6, MCH6, PPP1R56”: caspase 9, apoptosis-related cysteine peptidase
- APPL1: symbol qual_APPL1; KEGG hsa:26060; GeneID 26060; OMIM:604299; Ensembl ENSG00000157500; UniProt Q9UKG1 APPL1; hgnc HGNC:24035. Original Kegg Entry Description for “APPL1, APPL, DIP13alpha”: adaptor protein, phosphotyrosine interaction, PH domain and leucine zipper containing 1
- APC: symbol qual_APC; KEGG hsa:10297; KEGG hsa:324; GeneID 10297; GeneID 324; OMIM:612034; OMIM:611731; Ensembl ENSG00000115266; Ensembl ENSG00000134982. Original Kegg Entry Description for “APC2, APCL”: adenomatosis polyposis coli 2 Description for “APC, BTPS2, DP2, DP2.5, DP3, GS, PPP1R46”: adenomatous polyposis coli
- SMAD: symbol qual_SMAD; KEGG hsa:4087; KEGG hsa:4088; GeneID 4087; GeneID 4088; OMIM:601366; OMIM:603109; Ensembl ENSG00000175387; Ensembl ENSG00000166949. Original Kegg Entry Description for “SMAD2, JV18, JV18-1, MADH2, MADR2, MGC22139, MGC34440, hMAD-2, hSMAD2”: SMAD family member 2 Description for “SMAD3, DKFZp586N0721, DKFZp686J10186, HSPC193, HsT17436, JV15-2, LDS1C, MADH3, MGC60396”: SMAD family member 3
- TGFBR1: symbol qual_TGFBR1; KEGG hsa:7046; GeneID 7046; OMIM:190181; Ensembl ENSG00000106799; UniProt P36897 TGFBR1; UniProt Q5T7S2; hgnc HGNC:11772; EC 2.7.11.30. Original Kegg Entry Description for “TGFBR1, AAT5, ACVRLK4, ALK-5, ALK5, LDS1A, LDS2A, MSSE, SKR4, TGFR-1”: transforming growth factor, beta receptor 1 (EC:2.7.11.30)
- SMAD4: symbol qual_SMAD4; KEGG hsa:4089; GeneID 4089; OMIM:600993; Ensembl ENSG00000141646; UniProt Q13485 SMAD4; hgnc HGNC:6770. Original Kegg Entry Description for “SMAD4, DPC4, JIP, MADH4”: SMAD family member 4
- MLH1: symbol qual_MLH1; KEGG hsa:4292; GeneID 4292; OMIM:120436; Ensembl ENSG00000076242; UniProt P40692 MLH1; UniProt Q5GJ64; UniProt B4DQ11 MLH1; UniProt E9PCU2 MLH1. Original Kegg Entry Description for “MLH1, COCA2, FCC2, HNPCC, HNPCC2, MGC5172, hMLH1”: mutL homolog 1, colon cancer, nonpolyposis type 2 (E. coli)
- MSH2: symbol qual_MSH2; KEGG hsa:4436; GeneID 4436; OMIM:609309; Ensembl ENSG00000095002; UniProt P43246 MSH2; hgnc HGNC:7325. Original Kegg Entry Description for “MSH2, COCA1, FCC1, HNPCC, HNPCC1, LCFS2”: mutS homolog 2, colon cancer, nonpolyposis type 1 (E. coli)
- KRAS: symbol qual_KRAS; KEGG hsa:3845; GeneID 3845; OMIM:190070; Ensembl ENSG00000133703; UniProt P01116 KRAS; hgnc HGNC:6407. Original Kegg Entry Description for “KRAS, C-K-RAS, K-RAS2A, K-RAS2B, K-RAS4A, K-RAS4B, KI-RAS, KRAS1, KRAS2, NS, NS3, RASK2”: v-Ki-ras2 Kirsten rat sarcoma viral oncogene homolog
- BRAF: symbol qual_BRAF; KEGG hsa:369; KEGG hsa:5894; KEGG hsa:673; GeneID 369; GeneID 5894; GeneID 673; OMIM:311010; OMIM:164760. Original Kegg Entry Description for “ARAF, A-RAF, ARAF1, PKS2, RAFA1”: v-raf murine sarcoma 3611 viral oncogene homolog (EC:2.7.11.1) Description for “RAF1, CRAF, NS5, Raf-1, c-Raf”: v-raf-1 murine leukemia viral oncogene homolog 1 Description for “BRAF, B-RAF1, BRAF1, FLJ95109, MGC126806, MGC138284, NS7, RAFB1”: v-raf murine sarcoma viral oncogene homolog B1 (EC:2.7.11.1)
- MAPK: symbol qual_MAPK; KEGG hsa:5599; KEGG hsa:5601; KEGG hsa:5602; GeneID 5599; GeneID 5601; GeneID 5602; OMIM:601158; OMIM:602896. Original Kegg Entry Description for “MAPK8, JNK, JNK1, JNK1A2, JNK21B1/2, PRKM8, SAPK1”: mitogen-activated protein kinase 8 Description for “MAPK9, JNK-55, JNK2, JNK2A, JNK2ALPHA, JNK2B, JNK2BETA, PRKM9, SAPK, p54a, p54aSAPK”: mitogen-activated protein kinase 9 (EC:2.7.11.24) Description for “MAPK10, FLJ12099, FLJ33785, JNK3, JNK3A, MGC50974, PRKM10, p493F12, p54bSAPK”: mitogen-activated protein kinase 10 (EC:2.7.11.24)
- AXIN: symbol qual_AXIN; KEGG hsa:8312; KEGG hsa:8313; GeneID 8312; GeneID 8313; OMIM:603816; OMIM:604025; Ensembl ENSG00000103126; Ensembl ENSG00000168646. Original Kegg Entry Description for “AXIN1, AXIN, MGC52315, PPP1R49”: axin 1 Description for “AXIN2, AXIL, DKFZp781B0869, MGC10366, MGC126582”: axin 2
- RALGDS: symbol qual_RALGDS; KEGG hsa:5900; GeneID 5900; OMIM:601619; Ensembl ENSG00000160271; UniProt Q12967 RALGDS; UniProt Q6KH11 RALGDS; UniProt Q6PCE1 RALGDS; UniProt Q6ZSD5 RALGDS. Original Kegg Entry Description for “RALGDS, FLJ20922, RGDS, RGF, RalGEF”: ral guanine nucleotide dissociation stimulator
- RAC2: symbol qual_RAC2; KEGG hsa:387; KEGG hsa:5879; KEGG hsa:5880; KEGG hsa:5881; GeneID 387; GeneID 5879; GeneID 5880; GeneID 5881. Original Kegg Entry Description for “RHOA, ARH12, ARHA, RHO12, RHOH12”: ras homolog gene family, member A Description for “RAC1, MGC111543, Rac-1, TC-25, p21-Rac1”: ras-related C3 botulinum toxin substrate 1 (rho family, small GTP binding protein Rac1) Description for “RAC2, EN-7, Gx, HSPC022”: ras-related C3 botulinum toxin substrate 2 (rho family, small GTP binding protein Rac2) Description for “RAC3”: ras-related C3 botulinum toxin substrate 3 (rho family, small GTP binding protein Rac3)
- BIRC5: symbol qual_BIRC5; KEGG hsa:332; GeneID 332; OMIM:603352; Ensembl ENSG00000089685; UniProt O15392 BIRC5; hgnc HGNC:593. Original Kegg Entry Description for “BIRC5, API4, EPR-1”: baculoviral IAP repeat containing 5
- MYC: symbol qual_MYC; KEGG hsa:4609; GeneID 4609; OMIM:190080; Ensembl ENSG00000136997; UniProt P01106 MYC; hgnc HGNC:7553. Original Kegg Entry Description for “MYC, MRTL, bHLHe39, c-Myc”: v-myc myelocytomatosis viral oncogene homolog (avian)
- CCND1: symbol qual_CCND1; KEGG hsa:595; GeneID 595; OMIM:168461; Ensembl ENSG00000110092; UniProt P24385 CCND1; UniProt Q6FI00; hgnc HGNC:1582. Original Kegg Entry Description for “CCND1, BCL1, D11S287E, PRAD1, U21B31”: cyclin D1
- MAP2K1: symbol qual_MAP2K1; KEGG hsa:5604; GeneID 5604; OMIM:176872; Ensembl ENSG00000169032; UniProt Q02750 MAP2K1; UniProt A4QPA9; hgnc HGNC:6840; EC 2.7.12.2. Original Kegg Entry Description for “MAP2K1, MAPKK1, MEK1, MKK1, PRKMK1”: mitogen-activated protein kinase kinase 1 (EC:2.7.12.2)
- MAPK: symbol qual_MAPK_1; KEGG hsa:5594; KEGG hsa:5595; GeneID 5594; GeneID 5595; OMIM:176948; OMIM:601795; Ensembl ENSG00000100030; Ensembl ENSG00000102882. Original Kegg Entry Description for “MAPK1, ERK, ERK2, ERT1, MAPK2, P42MAPK, PRKM1, PRKM2, p38, p40, p41, p41mapk”: mitogen-activated protein kinase 1 Description for “MAPK3, ERK-1, ERK1, ERT2, HS44KDAP, HUMKER1A, MGC20180, P44ERK1, P44MAPK, PRKM3, p44-ERK1, p44-MAPK”: mitogen-activated protein kinase 3
- JUN: symbol qual_JUN; KEGG hsa:3725; GeneID 3725; OMIM:165160; Ensembl ENSG00000177606; UniProt P05412 JUN; hgnc HGNC:6204. Original Kegg Entry Description for “JUN, AP-1, AP1, c-Jun”: jun proto-oncogene
- FOS: symbol qual_FOS; KEGG hsa:2353; GeneID 2353; OMIM:164810; Ensembl ENSG00000170345; UniProt P01100 FOS; UniProt Q6FG41; hgnc HGNC:3796. Original Kegg Entry Description for “FOS, AP-1, C-FOS, p55”: FBJ murine osteosarcoma viral oncogene homolog
- CYCS: symbol qual_CYCS; KEGG hsa:54205; GeneID 54205; OMIM:123970; Ensembl ENSG00000172115; UniProt P99999 CYCS; hgnc HGNC:19986. Original Kegg Entry Description for “CYCS, CYC, HCS, THC4”: cytochrome c, somatic
- BCL2: symbol qual_BCL2; KEGG hsa:596; GeneID 596; OMIM:151430; Ensembl ENSG00000171791; UniProt P10415 BCL2; UniProt C9JHD5 BCL2; hgnc HGNC:990. Original Kegg Entry Description for “BCL2, Bcl-2, PPP1R50”: B-cell CLL/lymphoma 2
- TP53: symbol qual_TP53; KEGG hsa:7157; GeneID 7157; OMIM:191170; Ensembl ENSG00000141510; UniProt P04637 TP53; UniProt Q53GA5; hgnc HGNC:11998. Original Kegg Entry Description for “TP53, FLJ92943, LFS1, P53, TRP53”: tumor protein p53
- TCF7: symbol qual_TCF7; KEGG hsa:51176; KEGG hsa:6932; KEGG hsa:6934; KEGG hsa:83439; GeneID 51176; GeneID 6932; GeneID 6934; GeneID 83439. Original Kegg Entry Description for “LEF1, DKFZp586H0919, FLJ46390, TCF10, TCF1ALPHA, TCF7L3”: lymphoid enhancer-binding factor 1 Description for “TCF7, FLJ36364, MGC47735, TCF-1”: transcription factor 7 (T-cell specific, HMG-box) Description for “TCF7L2, TCF-4, TCF4”: transcription factor 7-like 2 (T-cell specific, HMG-box) Description for “TCF7L1, TCF-3, TCF3”: transcription factor 7-like 1 (T-cell specific, HMG-box)
- GSK3B: symbol qual_GSK3B; KEGG hsa:2932; GeneID 2932; OMIM:605004; Ensembl ENSG00000082701; UniProt P49841 GSK3B; UniProt Q6FI27; hgnc HGNC:4617; EC 2.7.11.26. Original Kegg Entry Description for “GSK3B”: glycogen synthase kinase 3 beta
- CTNNB1: symbol qual_CTNNB1; KEGG hsa:1499; GeneID 1499; OMIM:116806; Ensembl ENSG00000168036; UniProt P35222 CTNNB1; hgnc HGNC:2514. Original Kegg Entry Description for “CTNNB1, CTNNB, DKFZp686D02253, FLJ25606, FLJ37923”: catenin (cadherin-associated protein), beta 1, 88kDa
- AKT: symbol qual_AKT; KEGG hsa:10000; KEGG hsa:207; KEGG hsa:208; GeneID 10000; GeneID 207; GeneID 208; OMIM:611223; OMIM:164730. Original Kegg Entry Description for “AKT3, DKFZp434N0250, PKB-GAMMA, PKBG, PRKBG, RAC-PK-gamma, RAC-gamma, STK-2”: v-akt murine thymoma viral oncogene homolog 3 (protein kinase B, gamma) (EC:2.7.11.1) Description for “AKT1, AKT, MGC99656, PKB, PKB-ALPHA, PRKBA, RAC, RAC-ALPHA”: v-akt murine thymoma viral oncogene homolog 1 Description for “AKT2, PKBB, PKBBETA, PRKBB, RAC-BETA”: v-akt murine thymoma viral oncogene homolog 2
- BAD: symbol qual_BAD; KEGG hsa:572; GeneID 572; OMIM:603167; Ensembl ENSG00000002330; UniProt Q92934 BAD; UniProt Q6FH21 BAD; hgnc HGNC:936. Original Kegg Entry Description for “BAD, BBC2, BCL2L8”: BCL2-associated agonist of cell death
- MSH6: symbol qual_MSH6; KEGG hsa:2956; GeneID 2956; OMIM:600678; Ensembl ENSG00000116062; UniProt P52701 MSH6; UniProt Q3SWU9; hgnc HGNC:7329. Original Kegg Entry Description for “MSH6, GTBP, HNPCC5, HSAP”: mutS homolog 6 (E. coli)
- BAX: symbol qual_BAX; KEGG hsa:581; GeneID 581; OMIM:600040; Ensembl ENSG00000087088; UniProt Q07812 BAX; hgnc HGNC:959. Original Kegg Entry Description for “BAX, BCL2L4”: BCL2-associated X protein
- MSH3: symbol qual_MSH3; KEGG hsa:4437; GeneID 4437; OMIM:600887; Ensembl ENSG00000113318; UniProt P20585 MSH3; hgnc HGNC:7326. Original Kegg Entry Description for “MSH3, DUP, MGC163306, MGC163308, MRP1”: mutS homolog 3 (E. coli)
- TGFBR2: symbol qual_TGFBR2; KEGG hsa:7048; GeneID 7048; OMIM:190182; Ensembl ENSG00000163513; UniProt P37173 TGFBR2; UniProt D2JYI1; UniProt A3QNQ0; hgnc HGNC:11773. Original Kegg Entry Description for “TGFBR2, AAT3, FAA3, LDS1B, LDS2B, MFS2, RIIC, TAAD2, TGFR-2, TGFbeta-RII”: transforming growth factor, beta receptor II (70/80kDa)
- Wnt signaling pathway: symbol qual_Wnt_signaling_pathway; KEGG hsa04310; GO:0016055. Original Kegg Entry Wnt signaling pathway - Homo sapiens (human)
- Cell cycle: symbol qual_Cell_cycle; KEGG hsa04110; GO:0000278. Original Kegg Entry Cell cycle - Homo sapiens (human)
- Apoptosis: symbol qual_Apoptosis; KEGG hsa04210; GO:0006915. Original Kegg Entry Apoptosis - Homo sapiens (human)
- MAPK signaling pathway: symbol qual_MAPK_signaling_pathway; KEGG hsa04010. Original Kegg Entry MAPK signaling pathway - Homo sapiens (human)
- TGF-beta signaling pathway: symbol qual_TGFbeta_signaling_pathway; KEGG hsa04350; GO:0007179. Original Kegg Entry TGF-beta signaling pathway - Homo sapiens (human)
- p53 signaling pathway: symbol qual_p53_signaling_pathway; KEGG hsa04115. Original Kegg Entry p53 signaling pathway - Homo sapiens (human)
- undefined: symbol qual_undefined; KEGG hsa:842; KEGG hsa:26060. Original Kegg Entry This species is a group, consisting of 2 components: CASP9 APPL1

Logical rules
- TCF7: 
   inputs: CTNNB1 (activates)
- TCF7: 
   inputs: CTNNB1 (activates)
- PIK3: 
   inputs: KRAS (activates)
- AKT: 
   inputs: PIK3 (activates)
- BRAF: 
   inputs: KRAS (activates)
- RALGDS: 
   inputs: KRAS (activates)
- RAC2: 
   inputs: RALGDS (activates)
- MAPK (qual_MAPK): 
   inputs: RAC2 (activates)
- BIRC5: 
   inputs: TCF7 (activates)
- MYC: 
   inputs: TCF7 (activates)
- CCND1: 
   inputs: TCF7 (activates)
- CCND1: 
   inputs: JUN (activates)
- CCND1: 
   inputs: FOS (activates)
- CCND1: 
   inputs: MYC (activates)
- DCC: 
   inputs: CASP3 (activates)
- GSK3B: 
   inputs: AKT (regulates)
- BAD: 
   inputs: AKT (regulates)
- CASP9: 
   inputs: AKT (regulates)
- MAP2K1: 
   inputs: BRAF (regulates)
- MAPK (qual_MAPK_1): 
   inputs: MAP2K1 (regulates)
- JUN: 
   inputs: MAPK (qual_MAPK_1) (regulates)
- FOS: 
   inputs: MAPK (qual_MAPK_1) (regulates)
- MYC: 
   inputs: MAPK (qual_MAPK_1) (regulates)
- CTNNB1: 
   inputs: GSK3B (regulates)
- CTNNB1: 
   inputs: GSK3B (regulates)
- undefined: 
   inputs: DCC (regulates)
- CASP3: 
   inputs: undefined (regulates)
- SMAD: 
   inputs: undefined (regulates)
- SMAD4: 
   inputs: SMAD (regulates)
- BCL2: 
   inputs: BAX (regulates)